# GcvA regulon

Organism: Yersinia pestis KIM
Source: RegPrecise 3
Regulator type: Transcription factor
Regulation mode: dual
Size: 4 genes in 2 operons
Method: comparative genomics reconstruction; positions are relative to the first gene's start codon

Regulated operons:
- gcvT-gcvH-gcvP. Sites: TTGAAATAATCTAAT at -363 (score 5.3); TTTAAAAAGTTTAAT at -304 (score 4.4). Genes: gcvT (y3294): Aminomethyltransferase (glycine cleavage system T protein) (EC 2.1.2.10); gcvH (y3293): Glycine cleavage system H protein; gcvP (y3292): Glycine dehydrogenase [decarboxylating] (glycine cleavage system P protein) (EC 1.4.4.2).
- gcvA. Site: ATTATAAAAACTAAT at -70 (score 5.3). Genes: gcvA (y3154): Glycine cleavage system transcriptional activator GcvA.

Biological process: Glycine metabolism
Effector: Glycine
Regulator family: LysR
Regulator locus tag: y3154
Regulog: GcvA - Enterobacteriales
